Signaling pathways in psoriasis pathogenesis in keratinocytes
Natural Product-Derived Compounds Targeting Keratinocytes and Molecular Pathways in Psoriasis Therapeutics. Yu Geon Lee, et al. Int J Mol Sci. 2024 Jun;25(11). PMC11172960, F1

Signaling pathways in psoriasis pathogenesis in keratinocytes. This diagram illustrates the intricate network of cytokine signaling pathways that are activated within keratinocytes by key proinflammatory cytokines such as IL-17A, IL-22, IFN-γ, and TNF-α, which are secreted by various immune cells. The complex interplay of cytokines, signaling cascades, and transcriptional regulators promotes the hyperproliferation, aberrant differentiation, and chronic inflammation observed in psoriatic keratinocytes. IFN-γ binding to its receptor activates the Janus kinase 1/2-signal transducer and activator of transcription 1 (JAK1/2-STAT1) signaling. Phosphorylated STAT1 induces the expression of C-X-C motif chemokine ligand 9 (CXCL9), CXCL10, and CXCL11. Similarly, TNF-α binding to the TNF receptor (TNFR) activates complex I, which comprises TNF receptor-associated death domain (TRADD), TNF receptor-associated factor 2 (TRAF2), receptor-interacting protein, and cellular inhibitor of apoptosis proteins (cIAPs). In turn, these activate the TGF-beta-activated kinase 1 (TAK1), mitogen-activated protein kinases (MAPKs), activator protein 1 (AP1), I-kappa-B kinase (IKK), inhibitor of kappa B (IκB), and nuclear factor-kappa B (NF-κB) pathways. The translocation of AP1 induces S100 calcium-binding protein A8 (S100A8), human beta-defensin 2 (hBD-2), hBD-3, and S100A7 expression, whereas NF-κB activation induces C-C motif chemokine ligand 20 (CCL20), keratin 17 (KRT17), prostaglandin-endoperoxide synthase 2 (PTGS2), vascular endothelial growth factor (VEGF), interleukin 6 (IL-6), IL-8, intercellular adhesion molecule 1 (ICAM1), and vascular cell adhesion molecule 1 (VCAM1) expression. Additionally, IL-17A activates the MAPK, NF-κB, and STAT3 pathways by binding to the IL-17 receptor A/IL-17 receptor C (IL-17RA/IL-17RC) heterodimer. The IL-22 receptor 1/IL-10 receptor 2 (IL-22R1/IL-10R2) heterodimer activates STAT3 by phosphorylating tyrosine kinase 2 (TYK2) and JAK1 and inducing CCL20 and KRT17 expression. Additionally, IL-22 binding protein (IL-22BP) inhibits IL-22 activity by directly binding to it. Image created using BioRender.com (https://www.biorender.com (accessed on 13 March 2024)). Sharp arrows (→) indicate activation, and blunt arrows (⊣) indicate inhibition. Upward arrows (↱) indicate transcriptional activation

Automatic matches of the figure's words to Homo sapiens gene names (unchecked): JAK1, JAK2, STAT1, IL17RC, TYK2, TRADD, TRAF2, STAT3, CXCL9, CXCL10, CXCL11, S100A8, S100A7, KRT17, PTGS2, CCL20, ICAM1, IL6, VCAM1
